# IG;OtherMisc
Organism: Homo sapiens
Source: Surfaceome, subclasses

Members (6):
1. AGER, CD200R1, CD200R1L, CD300LD, CXADR, PIGR